LINC01801 (Homo sapiens): relations recorded in Comparative Toxicogenomics Database

LINC01801 is affected by BKM120 [PMID 36139627]; sotorasib [PMID 36139627]; sunitinib [PMID 31533062]; trametinib [PMID 36139627].